fmi-1
Organism: Caenorhabditis elegans
Protein name: Cadherin EGF LAG seven-pass G-type receptor fmi-1

Ligands in cell-cell communication lists:
egl-20: listed by Armingol 2022; Wnt signaling; secreted; Wnt to Flamingo PCP pathway; literature supported